ModelSEED biochemistry: compounds

Spinetoram (cpd20155): formula C42H70NO10, charge 1, mass 747.0; SMILES CCO[C@@H]1[C@@H](OC)[C@H](C)O[C@@H](OC2C[C@H]3CC[C@H]4C5CC(=O)O[C@@H](CC)CCC[C@H](O[C@H]6CC[C@H]([NH+](C)C)[C@@H](C)O6)[C@@H](C)C(=O)C5=C[C@H]4[C@@H]3C2)[C@@H]1OC; InChIKey GOENIMGKWNZVDA-OAMCMWGQSA-O; KEGG C18894
Sulfometuron (cpd20156): formula C14H12N4O5S, charge -2, mass 350.0; SMILES Cc1cc(C)nc(NC(=O)[N-]S(=O)(=O)c2ccccc2C(=O)[O-])n1; InChIKey WLHPGISLYPKIEY-UHFFFAOYSA-L; KEGG C18895
Tebutam (cpd20157): formula C15H23NO, charge 0, mass 233.0; SMILES CC(C)N(Cc1ccccc1)C(=O)C(C)(C)C; InChIKey RJKCKKDSSSRYCB-UHFFFAOYSA-N; synonyms Butam; KEGG C18896
Tecnazene (cpd20158): formula C6HCl4NO2, charge 0, mass 259.0; SMILES O=[N+]([O-])c1c(Cl)c(Cl)cc(Cl)c1Cl; InChIKey XQTLDIFVVHJORV-UHFFFAOYSA-N; synonyms 2,3,5,6-Tetrachloro-1-nitrobenzene; KEGG C18897
Tiocarbazil (cpd20159): formula C16H25NOS, charge 0, mass 279.0; SMILES CCC(C)N(C(=O)SCc1ccccc1)C(C)CC; InChIKey PHSUVQBHRAWOQD-UHFFFAOYSA-N; synonyms Thiocarbazil; KEGG C18898
Tolylfluanid (cpd20160): formula C10H13Cl2FN2O2S2, charge 0, mass 346.0; SMILES Cc1ccc(N(SC(F)(Cl)Cl)S(=O)(=O)N(C)C)cc1; InChIKey HYVWIQDYBVKITD-UHFFFAOYSA-N; KEGG C18899
Tribenuron (cpd20161): formula C14H13N5O6S, charge -2, mass 381.0; SMILES COc1nc(C)nc(N(C)C(=O)[N-]S(=O)(=O)c2ccccc2C(=O)[O-])n1; InChIKey VFKFTHKHPDXUHD-UHFFFAOYSA-L; KEGG C18900
Triflusulfuron-methyl (cpd20162): formula C17H18F3N6O6S, charge -1, mass 492.0; SMILES COC(=O)c1cccc(C)c1S(=O)(=O)[N-]C(=O)Nc1nc(OCC(F)(F)F)nc(N(C)C)n1; InChIKey IMEVJVISCHQJRM-UHFFFAOYSA-M; KEGG C18901
Methylselenic acid (cpd20163): formula CH3O2Se, charge -1, mass 127.0; SMILES C[Se](=O)[O-]; InChIKey UEQANLFPOFICBH-UHFFFAOYSA-M; synonyms Methylseleninate; KEGG C18902; reaction: 2 NADPH + 3 H+ + Methylselenic acid => 2 H2O + 2 NADP + Methaneselenol (rxn16213)
Zoxamide (cpd20164): formula C14H16Cl3NO2, charge 0, mass 335.0; SMILES CCC(C)(NC(=O)c1cc(Cl)c(C)c(Cl)c1)C(=O)CCl; InChIKey SOUGWDPPRBKJEX-UHFFFAOYSA-N; KEGG C18903
Methylselenopyruvate (cpd20165): formula C4H5O3Se, charge -1, mass 181.0; SMILES C[Se]CC(=O)C(=O)[O-]; InChIKey KCHPIRYOQIGZLW-UHFFFAOYSA-M; synonyms beta-Methylselenopyruvate; KEGG C18904; reaction: 4-methylthio 2-oxobutyrate + Se-Methylselenocysteine <=> L-Methionine + Methylselenopyruvate (rxn16214)
Methylselenocysteine Se-oxide (cpd20166): formula C4H9NO3Se, charge 0, mass 198.0; SMILES C[Se](=O)C[C@H]([NH3+])C(=O)[O-]; InChIKey WEFKWJANOGARQD-BUKSALPDSA-N; synonyms Methylselenocysteine selenooxide; Se-methylselenocysteine selenoxide; selenium methylselenocysteine selenoxide; KEGG C18905; MetaCyc CPD-13774
Aldoxycarb (cpd20167): formula C7H14N2O4S, charge 0, mass 222.0; SMILES CNC(=O)O/N=C/C(C)(C)S(C)(=O)=O; InChIKey YRRKLBAKDXSTNC-WEVVVXLNSA-N; KEGG C18906
Benodanil (cpd20168): formula C13H10INO, charge 0, mass 323.0; SMILES O=C(Nc1ccccc1)c1ccccc1I; InChIKey LJOZMWRYMKECFF-UHFFFAOYSA-N; KEGG C18907
Chloraniformethan (cpd20169): formula C9H7Cl5N2O, charge 0, mass 334.0; SMILES O=CNC(Nc1ccc(Cl)c(Cl)c1)C(Cl)(Cl)Cl; InChIKey REEFSLKDEDEWAO-UHFFFAOYSA-N; KEGG C18908
Cyprofuram (cpd20170): formula C14H14ClNO3, charge 0, mass 279.0; SMILES O=C1OCCC1N(C(=O)C1CC1)c1cccc(Cl)c1; InChIKey KRZUZYJEQBXUIN-UHFFFAOYSA-N; KEGG C18909
Furmecyclox (cpd20172): formula C14H21NO3, charge 0, mass 251.0; SMILES CON(C(=O)c1cc(C)oc1C)C1CCCCC1; InChIKey QTDRLOKFLJJHTG-UHFFFAOYSA-N; KEGG C18912
Mebenil (cpd20173): formula C14H13NO, charge 0, mass 211.0; SMILES Cc1ccccc1C(=O)Nc1ccccc1; InChIKey MZNCVTCEYXDDIS-UHFFFAOYSA-N; KEGG C18913
Pyracarbolid (cpd20174): formula C13H15NO2, charge 0, mass 217.0; SMILES CC1=C(C(=O)Nc2ccccc2)CCCO1; InChIKey YPCALTGLHFLNGA-UHFFFAOYSA-N; KEGG C18914
Salicylanilide (cpd20175): formula C13H11NO2, charge 0, mass 213.0; SMILES O=C(Nc1ccccc1)c1ccccc1O; InChIKey WKEDVNSFRWHDNR-UHFFFAOYSA-N; KEGG C18915
Trichlamide (cpd20176): formula C13H16Cl3NO3, charge 0, mass 339.0; SMILES CCCCOC(NC(=O)c1ccccc1O)C(Cl)(Cl)Cl; InChIKey NHTFLYKPEGXOAN-UHFFFAOYSA-N; KEGG C18916
Cypendazole (cpd20177): formula C16H19N5O3, charge 0, mass 329.0; SMILES COC(=O)Nc1nc2ccccc2n1C(=O)NCCCCCC#N; InChIKey MKZGVGOBXZJKGV-UHFFFAOYSA-N; KEGG C18917
Thiophanate (cpd20178): formula C14H18N4O4S2, charge 0, mass 370.0; SMILES CCOC(=O)NC(=S)Nc1ccccc1NC(=S)NC(=O)OCC; InChIKey YFNCATAIYKQPOO-UHFFFAOYSA-N; KEGG C18918
Furconazole-cis (cpd20179): formula C15H14Cl2F3N3O2, charge 0, mass 395.0; SMILES FC(F)(F)CO[C@H]1CC[C@](Cn2cncn2)(c2ccc(Cl)cc2Cl)O1; InChIKey ULCWZQJLFZEXCS-KGLIPLIRSA-N; KEGG C18919
Fluoromidine (cpd20180): formula C7H3ClF3N3, charge 0, mass 221.0; SMILES FC(F)(F)c1nc2cc(Cl)cnc2[nH]1; InChIKey QJYOCYOOZHULNN-UHFFFAOYSA-N; KEGG C18920
Myclozolin (cpd20181): formula C12H11Cl2NO4, charge 0, mass 303.0; SMILES COCC1(C)OC(=O)N(c2cc(Cl)cc(Cl)c2)C1=O; InChIKey FTCOKXNKPOUEFH-UHFFFAOYSA-N; KEGG C18921
Dinocton 6 (cpd20182): formula C16H22N2O7, charge 0, mass 354.0; SMILES COC(=O)Oc1c(CCCCCC(C)C)cc([N+](=O)[O-])cc1[N+](=O)[O-]; InChIKey ODOSVAWLEGXOPB-UHFFFAOYSA-N; KEGG C18922
Carbamorph (cpd20183): formula C8H16N2OS2, charge 0, mass 220.0; SMILES CN(C)C(=S)SCN1CCOCC1; InChIKey MPKTWNYCNKUVKZ-UHFFFAOYSA-N; KEGG C18923
Benquinox (cpd20184): formula C13H11N3O2, charge 0, mass 241.0; SMILES O=Nc1ccc(NNC(=O)c2ccccc2)cc1; InChIKey ORLIFVYIUIQGOA-UHFFFAOYSA-N; KEGG C18924
Ditalimfos (cpd20185): formula C12H14NO4PS, charge 0, mass 299.0; SMILES CCOP(=S)(OCC)N1C(=O)c2ccccc2C1=O; InChIKey MTBZIGHNGSTDJV-UHFFFAOYSA-N; KEGG C18925
Phosdiphen (cpd20186): formula C14H11Cl4O4P, charge 0, mass 414.0; SMILES CCOP(=O)(Oc1ccc(Cl)cc1Cl)Oc1ccc(Cl)cc1Cl; InChIKey HEMINMLPKZELPP-UHFFFAOYSA-N; KEGG C18926
Triamiphos (cpd20187): formula C12H19N6OP, charge 0, mass 294.0; SMILES CN(C)P(=O)(N(C)C)n1nc(-c2ccccc2)nc1N; InChIKey BABJTMNVJXLAEX-UHFFFAOYSA-N; KEGG C18927
Dichlozoline (cpd20188): formula C11H9Cl2NO3, charge 0, mass 273.0; SMILES CC1(C)OC(=O)N(c2cc(Cl)cc(Cl)c2)C1=O; InChIKey JDZSMXLTQNHBRF-UHFFFAOYSA-N; KEGG C18928
Drazoxolon (cpd20189): formula C10H7ClN3O2, charge -1, mass 237.0; SMILES CC1=NOC(=O)/C1=N\[N-]c1ccccc1Cl; InChIKey CCGRINJGEWVIKT-UHFFFAOYSA-M; KEGG C18929
Buthiobate (cpd20190): formula C21H28N2S2, charge 0, mass 372.0; SMILES CCCCS/C(=N\c1cccnc1)SCc1ccc(C(C)(C)C)cc1; InChIKey ZZVVDIVWGXTDRQ-BSYVCWPDSA-N; synonyms butyl 4-tert-butylbenzyl N-(3-pyridyl)dithiocarbonimidate; butyl p-tert-butylbenzyl 3-pyridylimidodithiocarbonate; KEGG C18930; MetaCyc CPD-9542
Pyridinitril (cpd20191): formula C13H5Cl2N3, charge 0, mass 273.0; SMILES N#Cc1c(Cl)nc(Cl)c(C#N)c1-c1ccccc1; InChIKey OVZITGHGWBXFEA-UHFFFAOYSA-N; KEGG C18931
Triarimol (cpd20192): formula C17H12Cl2N2O, charge 0, mass 330.0; SMILES OC(c1ccccc1)(c1cncnc1)c1ccc(Cl)cc1Cl; InChIKey MYUPFXPCYUISAG-UHFFFAOYSA-N; KEGG C18932
Metsulfovax (cpd20194): formula C12H12N2OS, charge 0, mass 232.0; SMILES Cc1nc(C)c(C(=O)Nc2ccccc2)s1; InChIKey UDSJPFPDKCMYBD-UHFFFAOYSA-N; KEGG C18934
Anilazine (cpd20195): formula C9H5Cl3N4, charge 0, mass 274.0; SMILES Clc1nc(Cl)nc(Nc2ccccc2Cl)n1; InChIKey IMHBYKMAHXWHRP-UHFFFAOYSA-N; KEGG C18935
Chlorquinox (cpd20196): formula C8H2Cl4N2, charge 0, mass 266.0; SMILES Clc1c(Cl)c(Cl)c2nccnc2c1Cl; InChIKey NHTGQOXRZFUGJX-UHFFFAOYSA-N; synonyms 5,6,7,8-Tetrachloroquinoxaline; KEGG C18936
Fenaminosulf (cpd20197): formula C8H10N3NaO3S, charge 0; SMILES CN(C)c1ccc(N=NS(=O)(=O)[O-])cc1.[Na+]; InChIKey IWDQPCIQCXRBQP-UHFFFAOYSA-M; synonyms para-Dimethylaminoazobenzenediazo sodium sulfonate; KEGG C18937
Fenitropan (cpd20198): formula C13H14NO6, charge -1, mass 280.0; SMILES CC(=O)OC[C-]([C@@H](OC(C)=O)c1ccccc1)[N+](=O)[O-]; InChIKey DZYGKMMOPLCUBT-ZDUSSCGKSA-N; KEGG C18938
Fluotrimazole (cpd20199): formula C22H16F3N3, charge 0, mass 379.0; SMILES FC(F)(F)c1cccc(C(c2ccccc2)(c2ccccc2)n2cncn2)c1; InChIKey LXMQMMSGERCRSU-UHFFFAOYSA-N; KEGG C18939
Glyodin (cpd20200): formula C22H44N2O2, charge 0; SMILES CC(=O)[O-].CCCCCCCCCCCCCCCCCC1=[NH+]CCN1; InChIKey DYMNZCGFRHLNMT-UHFFFAOYSA-N; synonyms Glyodin acetate; KEGG C18940
Halacrinate (cpd20201): formula C12H7BrClNO2, charge 0, mass 312.0; SMILES C=CC(=O)Oc1c(Br)cc(Cl)c2cccnc12; InChIKey YDNLKBDXQCHOTH-UHFFFAOYSA-N; KEGG C18941
Mecarbinzid (cpd20202): formula C13H16N4O3S, charge 0, mass 308.0; SMILES COC(=O)Nc1nc2ccccc2n1C(=O)NCCSC; InChIKey ZCAHBOURBFRXOT-UHFFFAOYSA-N; KEGG C18942
Prothiocarb (cpd20203): formula C8H19N2OS, charge 1, mass 190.0; SMILES CCSC(=O)NCCC[NH+](C)C; InChIKey YRRBXJLFCBCKNW-UHFFFAOYSA-O; KEGG C18943
Quinacetol sulfate (cpd20204): formula C22H18N2O8S, charge -2; SMILES CC(=O)c1ccc(O)c2ncccc12.CC(=O)c1ccc(O)c2ncccc12.O=S(=O)([O-])[O-]; InChIKey CDEWHBGYSWJUFP-UHFFFAOYSA-L; synonyms Quinacetol; KEGG C18944
Thicyofen (cpd20205): formula C8H5ClN2OS2, charge 0, mass 244.0; SMILES CCS(=O)c1sc(C#N)c(Cl)c1C#N; InChIKey GNOOAFGERMHQJE-UHFFFAOYSA-N; KEGG C18945
Thioquinox (cpd20206): formula C9H4N2S3, charge 0, mass 236.0; SMILES S=c1sc2nc3ccccc3nc2s1; InChIKey ILERPRJWJPJZDN-UHFFFAOYSA-N; KEGG C18946
Allyxycarb (cpd20207): formula C16H22N2O2, charge 0, mass 274.0; SMILES C=CCN(CC=C)c1c(C)cc(OC(=O)NC)cc1C; InChIKey FBEHFRAORPEGFH-UHFFFAOYSA-N; KEGG C18947
Bufencarb (cpd20208): formula C26H38N2O4, charge 0; SMILES CCC(CC)c1cccc(OC(=O)NC)c1.CCCC(C)c1cccc(OC(=O)NC)c1; InChIKey MYTVVMGUDBRCDJ-UHFFFAOYSA-N; KEGG C18948
Butacarb (cpd20209): formula C16H25NO2, charge 0, mass 263.0; SMILES CNC(=O)Oc1cc(C(C)(C)C)cc(C(C)(C)C)c1; InChIKey SLZWBCGZQRRUNG-UHFFFAOYSA-N; KEGG C18949
Carbanolate (cpd20210): formula C10H12ClNO2, charge 0, mass 213.0; SMILES CNC(=O)Oc1ccc(C)c(C)c1Cl; InChIKey FNAAOMSRAVKQGQ-UHFFFAOYSA-N; KEGG C18950
Cloethocarb (cpd20211): formula C11H14ClNO4, charge 0, mass 259.0; SMILES CNC(=O)Oc1ccccc1OC(CCl)OC; InChIKey PITWUHDDNUVBPT-UHFFFAOYSA-N; KEGG C18951
Mexacarbate (cpd20212): formula C12H18N2O2, charge 0, mass 222.0; SMILES CNC(=O)Oc1cc(C)c(N(C)C)c(C)c1; InChIKey YNEVBPNZHBAYOA-UHFFFAOYSA-N; synonyms Zectran; KEGG C18952
Dioxacarb (cpd20213): formula C11H13NO4, charge 0, mass 223.0; SMILES CNC(=O)Oc1ccccc1C1OCCO1; InChIKey SDKQRNRRDYRQKY-UHFFFAOYSA-N; KEGG C18953
Nitrilacarb (cpd20214): formula C9H15N3O2, charge 0, mass 197.0; SMILES CNC(=O)O/N=C/C(C)(C)CCC#N; InChIKey FWISWWONCDDGEX-KPKJPENVSA-N; KEGG C18954
Promacyl (cpd20215): formula C16H23NO3, charge 0, mass 277.0; SMILES CCCC(=O)CNC(=O)Oc1cc(C)cc(C(C)C)c1; InChIKey GGRLUNQHANDPSC-UHFFFAOYSA-N; KEGG C18955
Promecarb (cpd20216): formula C12H17NO2, charge 0, mass 207.0; SMILES CNC(=O)Oc1cc(C)cc(C(C)C)c1; InChIKey DTAPQAJKAFRNJB-UHFFFAOYSA-N; KEGG C18956
2,3,5-Trimethacarb (cpd20217): formula C11H15NO2, charge 0, mass 193.0; SMILES CNC(=O)Oc1cc(C)cc(C)c1C; InChIKey NYOKZHDTNBDPOB-UHFFFAOYSA-N; KEGG C18957
Bromocyclen (cpd20218): formula C8H5BrCl6, charge 0, mass 391.0; SMILES ClC1=C(Cl)C2(Cl)C(CBr)CC1(Cl)C2(Cl)Cl; InChIKey DAASOABUJRMZAD-UHFFFAOYSA-N; synonyms Bromociclen; KEGG C18958
Chlorbicyclen (cpd20219): formula C9H6Cl8, charge 0, mass 394.0; SMILES ClCC1C(CCl)C2(Cl)C(Cl)=C(Cl)C1(Cl)C2(Cl)Cl; InChIKey FUZORIOHZSVKAW-UHFFFAOYSA-N; KEGG C18959
Isobenzan (cpd20220): formula C9H4Cl8O, charge 0, mass 408.0; SMILES ClC1=C(Cl)C2(Cl)C3C(Cl)OC(Cl)C3C1(Cl)C2(Cl)Cl; InChIKey LRWHHSXTGZSMSN-UHFFFAOYSA-N; synonyms Telodrin; KEGG C18960
Isodrin (cpd20221): formula C12H8Cl6, charge 0, mass 362.0; SMILES ClC1=C(Cl)[C@@]2(Cl)[C@H]3[C@H]([C@@H]4C=C[C@@H]3C4)[C@@]1(Cl)C2(Cl)Cl; InChIKey QBYJBZPUGVGKQQ-KCHUEWMZSA-N; KEGG C18961
Kelevan (cpd20222): formula C17H12Cl10O4, charge 0, mass 630.0; SMILES CCOC(=O)CCC(=O)CC1(O)C2(Cl)C3(Cl)C4(Cl)C(Cl)(Cl)C5(Cl)C3(Cl)C1(Cl)C5(Cl)C42Cl; InChIKey POSKOXIJDWDKPH-UHFFFAOYSA-N; KEGG C18962
Amidithion (cpd20223): formula C7H16NO4PS2, charge 0, mass 273.0; SMILES COCCNC(=O)CSP(=S)(OC)OC; InChIKey GDTZUQIYUMGJRT-UHFFFAOYSA-N; KEGG C18963
Athidathion (cpd20224): formula C8H15N2O4PS3, charge 0, mass 330.0; SMILES CCOP(=S)(OCC)SCn1nc(OC)sc1=O; InChIKey QAOFKYGUSMPWNY-UHFFFAOYSA-N; KEGG C18964
Bromofos (cpd20225): formula C8H8BrCl2O3PS, charge 0, mass 365.0; SMILES COP(=S)(OC)Oc1cc(Cl)c(Br)cc1Cl; InChIKey NYQDCVLCJXRDSK-UHFFFAOYSA-N; KEGG C18965